MNXR146537: 5,6,7,8-Tetrahydrofolate exchange

Reaction: (6S)-5,6,7,8-tetrahydrofolate [side 1] = (6S)-5,6,7,8-tetrahydrofolate [side 2]
Mass and charge balanced. Transport between compartments.
Compounds:
- (6S)-5,6,7,8-tetrahydrofolate (MNXM1103936; chebi:57453), C19H21N7O6, charge -2, SMILES NC1=NC2=C(N[C@@H](CNC3=CC=C(C(=O)N[C@@H](CCC(=O)[O-])C(=O)[O-])C=C3)CN2)C(=O)N1

The same reaction in each source database:
- BiGG EX_thf_e (5,6,7,8-Tetrahydrofolate exchange): 5,6,7,8-Tetrahydrofolate [model boundary] = 5,6,7,8-Tetrahydrofolate [extracellular]
- BiGG SK_thf_c (EX thf LPAREN c RPAREN): 5,6,7,8-Tetrahydrofolate [model boundary] = 5,6,7,8-Tetrahydrofolate [cytosol]
- BiGG THFtl (5,6,7,8-Tetrahydrofolate transport, diffusion, lysosomal): 5,6,7,8-Tetrahydrofolate [lysosome] = 5,6,7,8-Tetrahydrofolate [cytosol]
- BiGG THFtm (5,6,7,8-Tetrahydrofolate transport, diffusion, mitochondrial): 5,6,7,8-Tetrahydrofolate [mitochondrion] = 5,6,7,8-Tetrahydrofolate [cytosol]
- ModelSEED rxn09711 (Transport of tetrahydrofolate, mitochondrial; 5,6,7,8-Tetrahydrofolate transport, diffusion; Transport of tetrahydrofolate; U114; folate monoglutamate transport): Tetrahydrofolate [inside] = Tetrahydrofolate [outside]
- ModelSEED rxn33478 (folate monoglutamate transport (Vacuolar membrane); 5,6,7,8-Tetrahydrofolate transport, diffusion; TRANS-RXNBWI-29.cv; Transport of tetrahydrofolate; folate monoglutamate transport): Tetrahydrofolate [outside] = Tetrahydrofolate [inside]
- ModelSEED rxn34096 (JM_Cre_727; 5,6,7,8-Tetrahydrofolate transport, diffusion; Transport of tetrahydrofolate; folate monoglutamate transport): Tetrahydrofolate [inside] = Tetrahydrofolate [outside]
- ModelSEED rxn38797 (folate monoglutamate transport (Vacuolar membrane); 5,6,7,8-Tetrahydrofolate transport, diffusion; TRANS-RXNBWI-29.ce; Transport of tetrahydrofolate; folate monoglutamate transport): Tetrahydrofolate [inside] = Tetrahydrofolate [outside]
- VMH THFte: 5,6,7,8-Tetrahydrofolate [cytosol] => 5,6,7,8-Tetrahydrofolate [extracellular]
- VMH THFtepp: 5,6,7,8-Tetrahydrofolate [cytosol] => 5,6,7,8-Tetrahydrofolate [periplasm]
- VMH THFtex: 5,6,7,8-Tetrahydrofolate [extracellular] => 5,6,7,8-Tetrahydrofolate [periplasm]
- VMH THFtl: 5,6,7,8-Tetrahydrofolate [cytosol] => 5,6,7,8-Tetrahydrofolate [lysosome]
- VMH THFtm: 5,6,7,8-Tetrahydrofolate [cytosol] => 5,6,7,8-Tetrahydrofolate [mitochondrion]
